NFT1 (SGD:S000001811)
GO-CAM causal activity model. Organism: Saccharomyces cerevisiae S288C.

Annotated activities:
- NFT1 has no recorded molecular function [GO_REF:0000015]
- NFT1 acts in macroautophagy [PMID 19793921]
Other statements:
- NFT1 (located in fungal-type vacuole membrane) [PMID 23658021]